APLP2 (amyloid beta precursor like protein 2)
Homo sapiens, PhosphoSitePlus regulatory sites

Protein type: Cell surface; DNA-binding; Membrane protein, integral; Receptor, misc.
UniProt: Q06481

Modified sites with a known effect (1):
- T736 phosphorylation: VEVDPMLtPEERHLN | domain APP_amyloid | function: molecular association, regulation | protein binding: APBA2 (induced); Fe65 (induced) | note: Phosphorylation of APP and APLP2 was enhanced by osmotic stress, binding to ABPA2, and JNK (in vitro). | PMID 11517218; 14970211
